Automatic matches of the figure's words to Homo sapiens gene names (unchecked): TNFSF14, DCD, DET1

Caption: A hypothesis of the heme biogenic plastid-to-nucleus retrograde signaling pathway. (a) In plastids (left), the transition of proplastid to chloroplast is indicated from left to right. Blue circles indicate GUN1-dependent droplets and red symbols represent ferrochelatase (FC)1-dependent heme. 1. At the initial phase of proplastid to chloroplast transition, a putative GUN-dependent droplet may form in proplastids, which enhances nuclear-encoded polymerase (NEP)-dependent transcription and translation, import of nuclear-encoded proteins, and heme biosynthesis. Synthesized heme may bind to the GUN1-dependent droplets. 2. During chloroplast biogenesis, GUN1 is degraded by Clp-protease-dependent manner, causing disappearance of the blue circles. 3. FC1-derived hemes bound to GUN1 condensates were released and emitted from plastids via cytosolic or ER-plastid membrane contact sites (MCSs)-dependent pathway (dashed lines) through a plastid-envelop-localized putative transporter (orange circles). In the cytosolic pathway, heme may bind to cytosolic heme carrier proteins (green circles) to reach other organelles. 4. In the nucleus, heme may inactivate PIFs or activate transcription factors, GLK1, and/or HY5. 5. Consequently, PhANG expression is activated. (b) In the wild type, when chloroplasts are rendered dysfunctional by inhibitor treatments, Clp-protease-dependent degradation is protected resulting in the dispersion of the GUN1 droplet (blue circle), as well as retention of heme (red symbols) in plastids. (c) In gun1, when the chloroplasts become dysfunctional, heme can be emitted from plastids because the GUN1-dependent condensates are deficient.
Paper: The Role of Tetrapyrrole- and GUN1-Dependent Signaling on Chloroplast Biogenesis. Takayuki Shimizu, et al. Plants (Basel). 2021 Feb;10(2):196. PMC7911674, F3
Pathway figure: Hypothesis of the heme biogenic plastid-to-nucleus retrograde signaling pathway
